Organism: Homo sapiens
Source: DisGeNet, disease

Members (17):
ACADM, AKR1A1, ALDH2, CRYL1, ENO1, HBEGF, HSPA9, LGALS2, LTF, NOS2, NOS3, OAT, PARK7, SNAI3, SOD2, SORD, TLR4

Category: Necrotizing Enterocolitis